Reaction class: C1b-C4a:N1b+*-*+O4a:C6a-C6a
KEGG reaction class RC01483 (atom-type changes at the reaction centre, the different atoms and the matched atoms)

Substrate-product pairs:
Glyoxylate / Sarcosine
Glyoxylate / N-Ethylglycine
Glyoxylate / tRNA containing 5-carboxymethylaminomethyl-2-thiouridine

Reactions:
Sarcosine + H2O + Oxygen <=> Glyoxylate + Methylamine + Hydrogen peroxide (R05862)
N-Ethylglycine + H2O + Oxygen <=> Glyoxylate + Ethylamine + Hydrogen peroxide (R05863)
tRNA containing 5-carboxymethylaminomethyl-2-thiouridine + Oxygen + H2O <=> tRNA containing 5-(aminomethyl)-2-thiouridine + Glyoxylate + Hydrogen peroxide (R08702)

Orthologs:
tRNA 5-methylaminomethyl-2-thiouridine biosynthesis bifunctional protein [EC:2.1.1.61 1.5.-.-] (K15461)
